# hsa-miR-6851-5p

Organism: Mus musculus
Source: miRTarBase
Content: experimentally tested microRNA to target interactions; genes are those of the organism named

Weak evidence from HITS-CLIP聽, PMID 24038734 (2):
Cd99, Gnl3l
